An enzyme

Name of this enzyme: Deleted entry
EC 1.1.1.155
Class: Oxidoreductases > Acting on the CH-OH group of donors > With NAD+ or NADP+ as acceptor

[Comment]
- Deleted entry: homoisocitrate dehydrogenase. The enzyme is identical to EC 1.1.1.87, homoisocitrate dehydrogenase

[History]
- EC 1.1.1.155 created 1976, deleted 2004
